Puchalka2008 - Genome-scale metabolic network of Pseudomonas putida (iJP815) (BioModels MODEL1507180044): Reactions with no subsystem (part 5 of 5)
Organism: Pseudomonas putida
803 reactions and 658 genes.

633. L-Histidine ammonia-lyase (IR03618)
   L-Histidine => Urocanate + NH4+  (cytosol)
   Genes: PP5032

634. 4,5-Dihydro-4-oxo-5-imidazolepropanoate hydro-lyase (R) (IR06045)
   H2O + Urocanate => 4-Imidazolone-5-propanoate  (cytosol)
   Genes: PP5033

635. 4-Imidazolone-5-propanoate amidohydrolase (IR01277)
   H2O + 4-Imidazolone-5-propanoate => N-Formimino-L-glutamate  (cytosol)
   Genes: PP5030

636. N-Formimino-L-glutamate iminohydrolase (IR01275)
   H2O + N-Formimino-L-glutamate => N-Formyl-L-glutamate + NH4+  (cytosol)
   Genes: PP5036

637. N-Formyl-L-glutamate amidohydrolase (IR00279)
   H2O + N-Formyl-L-glutamate => L-Glutamate + Formate  (cytosol)
   Genes: PP5029

638. Decanoyl-CoA:(acceptor) 2,3-oxidoreductase (IR04100)
   FAD + Decanoyl-CoA => FADH2 + trans-Dec-2-enoyl-CoA  (cytosol)
   Genes: PP2437 or PP2793 or PP1893

639. ATP:pyridoxal 5'-phosphotransferase (IR01425)
   ATP + Pyridoxamine => ADP + H+ + Pyridoxamine phosphate  (cytosol)
   Genes: PP5357

640. Pyridoxamine-5'-phosphate:oxygen oxidoreductase (deaminating) (IR00141)
   H2O + Oxygen + Pyridoxamine phosphate => Pyridoxal phosphate + H2O2 + NH4+  (cytosol)
   Genes: PP1129

641. ATP:cob(I)alamin Co-beta-adenosyltransferase (IR03667)
   H2O + ATP + Cob(I)alamin => Orthophosphate + Pyrophosphate + Cobamide coenzyme  (cytosol)
   Genes: PP1672

642. CBMK (IR04375)
   ATP + CO2 + NH4+ => ADP + 2 H+ + Carbamoyl phosphate  (cytosol)
   Genes: PP0999

643. Phenylacetate:CoA ligase (IR01460)
   ATP + CoA + Phenylacetic acid => Pyrophosphate + AMP + Phenylacetyl-CoA  (cytosol)
   Genes: PP3279

644. Isocitrate glyoxylate-lyase (IR00244)
   Isocitrate => Succinate + Glyoxylate  (cytosol)
   Genes: PP4116 or PP1024

645. ATP:L-methione S-adenosyltransferase (IR04107)
   H2O + ATP + H+ + Selenomethionine => Orthophosphate + Pyrophosphate + Se-Adenosylselenomethionine  (cytosol)
   Genes: PP4967

646. Mg-protoporphyrin IX magnesium-lyase (IR03964)
   H2O + ATP + Magnesium + Protoporphyrin => ADP + Orthophosphate + H+ + Magnesium protoporphyrin  (cytosol)
   Genes: PP3505 and PP3506

647. ATP pyrophosphate-lyase (cyclizing) (IR00064)
   ATP => Pyrophosphate + 3',5'-Cyclic AMP  (cytosol)
   Genes: PP5222

648. 3alpha,7alpha,26-Trihydroxy-5beta-cholestane + NAD+ >=<3alpha,7alpha-Dihydroxy-5beta-cholestan-26-al + NADH (IR02552)
   NAD+ + 3alpha,7alpha,26-Trihydroxy-5beta-cholestane => NADH + H+ + 3alpha,7alpha-Dihydroxy-5beta-cholestan-26-al  (cytosol)
   Genes: PP1616 or PP3839

649. 3alpha,7alpha-Dihydroxy-5beta-cholestan-26-al:NAD+ oxidoreductase (IR04028)
   H2O + NAD+ + 3alpha,7alpha-Dihydroxy-5beta-cholestan-26-al => NADH + H+ + 3alpha,7alpha-Dihydroxy-5beta-cholestanate  (cytosol)
   Genes: PP5278 or PP2589 or PP2680 or PP5258 or PP3463 or PP0545 or PP2694

650. (S)-Lactate:ferricytochrome-c 2-oxidoreductase (IR03518)
   2 Ferricytochrome c + (S)-Lactate => Pyruvate + 2 H+ + 2 Ferrocytochrome c  (cytosol)
   Genes: PP4736

651. 5-Hydroxykynurenamine decarboxy-lyase (R) (IR06958)
   5-Hydroxykynurenine => CO2 + 5-Hydroxykynurenamine  (cytosol)
   Genes: PP2552

652. Pyrophosphate phosphohydrolase (IR00001)
   H2O + Pyrophosphate => 2 Orthophosphate + H+  (cytosol)
   Genes: PP0538

653. L-Glutamate 5-semialdehyde:NAD+ oxidoreductase (IR00116)
   H2O + NAD+ + L-Glutamate 5-semialdehyde => NADH + L-Glutamate + 2 H+  (cytosol)
   Genes: PP4947

654. Gallate:oxygen 3,4-oxidoreductase (decyclizing) (IR02047)
   Oxygen + Gallate => H2O + 2-Pyrone-4,6-dicarboxylate  (cytosol)
   Genes: PP4656 and PP4655

655. D-Glutamine amidohydrolase (IR03724)
   H2O + D-Glutamine => D-Glutamate + NH4+  (cytosol)
   Genes: PP2453

656. 2-Phosphoglycolate phosphohydrolase (IR00824)
   H2O + 2-Phosphoglycolate => Orthophosphate + Glycolate  (cytosol)
   Genes: PP0094 or PP0416 or PP1764 or PP1907

657. Estrone 3-sulfate sulfohydrolase (IR02232)
   H2O + Estrone 3-sulfate => Sulfate + 2 H+ + Estrone  (cytosol)
   Genes: PP3352

658. ATP:sulfate adenylyltransferase (IR00283)
   ATP + Sulfate + H+ => Pyrophosphate + Adenylylsulfate  (cytosol)
   Genes: PP1304 and PP1303

659. ATP:adenylylsulfate 3'-phosphotransferase (IR00265)
   ATP + Adenylylsulfate => ADP + 3'-Phosphoadenylyl sulfate + H+  (cytosol)
   Genes: PP1304

660. 3-O-Methylgallate:oxygen 4,5-oxidoreductase (decyclizing) (IR02386)
   Oxygen + 3-O-Methylgallate => Methanol + 2-Pyrone-4,6-dicarboxylate  (cytosol)
   Genes: PP2518

661. Salicylate,NADH:oxygen oxidoreductase (1-hydroxylating,decarboxylating) (IR00496)
   NADH + Oxygen + H+ + Salicylate => H2O + NAD+ + CO2 + Catechol  (cytosol)
   Genes: PP3944

662. Catechol:oxygen 1,2-oxidoreductase(decyclizing) (IR00495)
   Oxygen + Catechol => cis,cis-Muconate  (cytosol)
   Genes: PP3713

663. GTP cyclohydrolase I (IR08913)
   H2O + GTP => Formate + 2-Amino-4-hydroxy-6-(erythro-1,2,3-trihydroxypropyl)dihydropteridine triphosphate  (cytosol)

664. 2-Amino-4-hydroxy-6-(erythro-1,2,3-trihydroxypropyl)dihydropteridine triphosphate lyase (IR02389)
   2-Amino-4-hydroxy-6-(erythro-1,2,3-trihydroxypropyl)dihydropteridine triphosphate => H+ + Inorganic triphosphate + 6-Pyruvoyltetrahydropterin  (cytosol)
   Genes: PP2341

665. 2-Amino-4-hydroxy-6-(erythro-1,2,3-trihydroxypropyl)dihydropteridine triphosphate + H2O >=<Dihydroneopterin phosphate + Pyrophosphate (IR04050)
   H2O + 2-Amino-4-hydroxy-6-(erythro-1,2,3-trihydroxypropyl)dihydropteridine triphosphate => Pyrophosphate + H+ + Dihydroneopterin phosphate  (cytosol)

666. Dihydroneopterin phosphate +H2O -< 2-Amino-4-hydroxy-6-(D-erythro-1,2,3-trihydroxypropyl)-7,8-dihydropteridine + Orthophosphate (IR08425)
   H2O + Dihydroneopterin phosphate => Orthophosphate + 2-Amino-4-hydroxy-6-(D-erythro-1,2,3-trihydroxypropyl)-7,8-dihydropteridine  (cytosol)

667. 2-Amino-4-hydroxy-6-(D-erythro-1,2,3-trihydroxypropyl)-7,8-dihydropteridine glycolaldehyde-lyase (IR02020)
   2-Amino-4-hydroxy-6-(D-erythro-1,2,3-trihydroxypropyl)-7,8-dihydropteridine => H+ + Glycolaldehyde + 2-Amino-4-hydroxy-6-hydroxymethyl-7,8-dihydropteridine  (cytosol)
   Genes: PP0392

668. ATP:2-amino-4-hydroxy-6-hydroxymethyl-7,8-dihydropteridine6'-pyrophosphotransferase (IR02019)
   ATP + 2-Amino-4-hydroxy-6-hydroxymethyl-7,8-dihydropteridine => AMP + H+ + 2-Amino-7,8-dihydro-4-hydroxy-6-(diphosphooxymethyl)pteridine  (cytosol)
   Genes: PP4698

669. NADH:nitrate oxidoreductase (R) (IR04855)
   NADH + H+ + Nitrate => H2O + NAD+ + Nitrite  (cytosol)
   Genes: PP1703

670. NTRIR2x (IR04366)
   3 NADH + 5 H+ + Nitrite => 2 H2O + 3 NAD+ + NH4+  (cytosol)
   Genes: PP1706 and PP1705

671. Ureidoglycolate amidohydrolase (decarboxylating) (IR00235)
   H2O + 2 H+ + (-)-Ureidoglycolate => CO2 + Glyoxylate + 2 NH4+  (cytosol)
   Genes: PP4288

672. Sedoheptulose 7-phosphate >=< D-Glycero-D-manno-heptose 7-phosphate (IR03031)
   Sedoheptulose 7-phosphate => D-Glycero-D-manno-heptose 7-phosphate  (cytosol)
   Genes: PP1323

673. ATP + D-Glycero-D-manno-heptose 7-phosphate >=< ADP +D-Glycero-D-manno-heptose 1,7-bisphosphate (IR03032)
   ATP + D-Glycero-D-manno-heptose 7-phosphate => ADP + H+ + D-Glycero-D-manno-heptose 1,7-bisphosphate  (cytosol)
   Genes: PP4934

674. D-Glycero-D-manno-heptose 1,7-bisphosphate + H2O >=<D-Glycero-D-manno-heptose 1-phosphate + Orthophosphate (IR03033)
   H2O + D-Glycero-D-manno-heptose 1,7-bisphosphate => Orthophosphate + D-Glycero-D-manno-heptose 1-phosphate  (cytosol)

675. ATP + D-Glycero-D-manno-heptose 1-phosphate >=< Pyrophosphate +ADP-D-glycero-D-manno-heptose (IR03030)
   ATP + H+ + D-Glycero-D-manno-heptose 1-phosphate => Pyrophosphate + ADP-D-glycero-D-manno-heptose  (cytosol)
   Genes: PP4934

676. ADP-D-glycero-D-manno-heptose 6-epimerase (IR02664)
   ADP-D-glycero-D-manno-heptose => ADP-L-glycero-D-manno-heptose  (cytosol)

677. Ethanol + PQQ >=< PQQH2 + Acetaldehyde (IR02668)
   PQQ + Ethanol => Acetaldehyde + PQQH2  (cytosol)
   Genes: PP2674

678. Cobamide coenzyme + GMP >=< Adenosine-GDP-cobinamide +alpha-Ribazole (R) (IR07064)
   alpha-Ribazole + Adenosine-GDP-cobinamide => H+ + GMP + Cobamide coenzyme  (cytosol)
   Genes: PP1681

679. ATP:carbamate phosphotransferase (IR03646)
   ATP + Carbamate => ADP + H+ + Carbamoyl phosphate  (cytosol)
   Genes: PP0999

680. myo-Inositol 1-phosphate phosphahydrolase (IR00746)
   H2O + 1L-myo-Inositol 1-phosphate => Orthophosphate + myo-Inositol  (cytosol)
   Genes: PP0838

681. 4-Hydroxyphenylacetate:CoA ligase (AMP-forming) (IR01556)
   ATP + CoA + 3 H+ + 4-Hydroxyphenylacetate => Pyrophosphate + AMP + 4-Hydroxyphenylacetyl-CoA  (cytosol)
   Genes: PP3279

682. Propanoyl-CoA + Orthophosphate >=< Propanoyl phosphate + CoA (R) (IR04953)
   CoA + Propanoyl phosphate => Orthophosphate + Propanoyl-CoA  (cytosol)
   Genes: PP0774

683. N-Methylimidazolidine-2,4-dione amidohydrolase (ATP-hydrolysing) (IR01809)
   2 H2O + ATP + N-Methylhydantoin => ADP + Orthophosphate + H+ + N-Carbamoylsarcosine  (cytosol)
   Genes: PP3514 and PP3515

684. 2-Chloroethanol + PQQ >=< Chloroacetaldehyde + PQQH2 (IR02744)
   PQQ + 2-Chloroethanol => PQQH2 + Chloroacetaldehyde  (cytosol)
   Genes: PP2674

685. Chloroacetaldehyde:NAD+ oxidoreductase (IR02745)
   H2O + NAD+ + Chloroacetaldehyde => NADH + H+ + Chloroacetic acid  (cytosol)
   Genes: PP5278 or PP2589 or PP2680 or PP5258 or PP3463 or PP0545 or PP2694

686. GTP 7,8-8,9-dihydrolase (IR03559)
   H2O + GTP + 4 H+ => Formamidopyrimidine nucleoside triphosphate  (cytosol)
   Genes: PP1823 or PP2512

687. Formamidopyrimidine nucleoside triphosphate 7,8-8,9-dihydrolase (IR04167)
   H2O + Formamidopyrimidine nucleoside triphosphate => Formate + H+ + 2,5-Diaminopyrimidine nucleoside triphosphate  (cytosol)
   Genes: PP1823 or PP2512

688. GTP 7,8-8,9-dihydrolase (IR04169)
   2,5-Diaminopyrimidine nucleoside triphosphate => 2,5-Diamino-6-(5'-triphosphoryl-3',4'-trihydroxy-2'-oxopentyl)-amino-4-oxopyrimidine  (cytosol)
   Genes: PP1823 or PP2512

689. 2-Amino-4-hydroxy-6-(erythro-1,2,3-trihydroxypropyl)dihydropteridine triphosphate 7,8-8,9-dihydrolase (R) (IR08428)
   2,5-Diamino-6-(5'-triphosphoryl-3',4'-trihydroxy-2'-oxopentyl)-amino-4-oxopyrimidine => H2O + 3 H+ + 2-Amino-4-hydroxy-6-(erythro-1,2,3-trihydroxypropyl)dihydropteridine triphosphate  (cytosol)
   Genes: PP1823 or PP2512

690. N1-(5-Phospho-D-ribosyl)-AMP 1,6-hydrolase (IR02415)
   H2O + N1-(5-Phospho-D-ribosyl)-AMP => 5-(5-Phospho-D-ribosylaminoformimino)-1-(5-phosphoribosyl)-imidazole-4-carboxamide  (cytosol)
   Genes: PP5014

691. N-(5'-Phospho-D-ribosylformimino)-5-amino-1-(5''-phospho-D-ribosyl)-4-imidazolecarboxamide ketol-isomerase (IR04052)
   5-(5-Phospho-D-ribosylaminoformimino)-1-(5-phosphoribosyl)-imidazole-4-carboxamide => N-(5'-Phospho-D-1'-ribulosylformimino)-5-amino-1-(5''-phospho-D-ribosyl)-4-imidazolecarboxamide  (cytosol)
   Genes: PP0292

692. Vanillate:oxygen oxidoreductase (demethylating) (IR02733)
   NADH + Oxygen + Vanillate => H2O + NAD+ + Formaldehyde + 3,4-Dihydroxybenzoate  (cytosol)
   Genes: PP3736 and PP3737

693. NADH5 (IR04363)
   NADH + H+ + Ubiquinone-8 => NAD+ + Ubiquinol-8  (cytosol)
   Genes: PP4124 and PP4121 and PP4127 and PP4123 and PP4129 and PP4119 and PP4128 and PP4126 and PP4130 and PP4120 and PP4125 and PP4131 and PP4122

694. Phosphoribosyl-ATP pyrophosphohydrolase (IR02264)
   H2O + 3 H+ + Phosphoribosyl-ATP => Pyrophosphate + Phosphoribosyl-AMP  (cytosol)
   Genes: PP5015

695. Phosphoribosyl-AMP 1,6-hydrolase (IR02265)
   H2O + Phosphoribosyl-AMP => 4 H+ + 5-(5-Phospho-D-ribosylaminoformimino)-1-(5-phosphoribosyl)-imidazole-4-carboxamide  (cytosol)
   Genes: PP5014

696. N-Succinyl-LL-2,6-diaminoheptanedioate amidohydrolase (IR01582)
   H2O + N-Succinyl-LL-2,6-diaminoheptanedioate => Succinate + LL-2,6-Diaminoheptanedioate  (cytosol)
   Genes: PP1525

697. LL-2,6-Diaminoheptanedioate 2-epimerase (RR01583)
   LL-2,6-Diaminoheptanedioate <=> meso-2,6-Diaminoheptanedioate  (cytosol)
   Genes: PP5228 or PP3790

698. meso-2,6-Diaminoheptanedioate carboxy-lyase (IR03570)
   H+ + meso-2,6-Diaminoheptanedioate => CO2 + L-Lysine  (cytosol)
   Genes: PP2077 or PP5227

699. L-Lysine racemase (RR00228)
   L-Lysine <=> D-Lysine  (cytosol)

700. L-Lysine:oxygen 2-oxidoreductase (decarboxylating) (IR03569)
   Oxygen + L-Lysine => H2O + CO2 + H+ + 5-Aminopentanamide  (cytosol)
   Genes: PP0383

701. 5-Aminopentanamide amidohydrolase (IR01265)
   H2O + H+ + 5-Aminopentanamide => 5-Aminopentanoate + NH4+  (cytosol)
   Genes: PP0382

702. 5,10-Methylenetetrahydrofolate:glycine hydroxymethyltransferase (R) (IR06257)
   3-Hydroxy-N6,N6,N6-trimethyl-L-lysine => Glycine + 4-Trimethylammoniobutanal  (cytosol)
   Genes: PP0671 or PP0322

703. 4-Trimethylammoniobutanal:NAD+ oxidoreductase (IR01879)
   H2O + NAD+ + 4-Trimethylammoniobutanal => NADH + H+ + 4-Trimethylammoniobutanoate  (cytosol)
   Genes: PP5278 or PP2589 or PP2680 or PP5258 or PP3463 or PP0545 or PP2694

704. D-Galacturonate ketol-isomerase (IR03821)
   D-Galacturonate => D-Tagaturonate  (cytosol)

705. D-Altronate:NAD+ 3-oxidoreductase (R) (IR05850)
   NADH + H+ + D-Tagaturonate => NAD+ + D-Altronate  (cytosol)

706. D-Altronate hydro-lyase (IR03694)
   D-Altronate => H2O + 2-Dehydro-3-deoxy-D-gluconate  (cytosol)
   Genes: PP2834

707. ATP:2-dehydro-3-deoxy-D-gluconate 6-phosphotransferase (IR03695)
   ATP + 2-Dehydro-3-deoxy-D-gluconate => ADP + H+ + 2-Dehydro-3-deoxy-6-phospho-D-gluconate  (cytosol)
   Genes: PP3378

708. S-(2-Hydroxyacyl)glutathione hydrolase (IR00961)
   H2O + (R)-S-Lactoylglutathione => Glutathione + H+ + (R)-Lactate  (cytosol)
   Genes: PP4144

709. 6-Hydroxyhexanoate:NADP+ oxidoreductase (IR02695)
   NADP+ + 6-Hydroxyhexanoate => NADPH + H+ + Adipate semialdehyde  (cytosol)
   Genes: PP2426

710. 2'-Deoxyguanosine 5'-monophosphate phosphohydrolase (IR03809)
   H2O + dGMP => Orthophosphate + Deoxyguanosine  (cytosol)
   Genes: PP1414 or PP1620 or PP2531

711. GTP pyrophosphate-lyase (cyclizing) (IR03564)
   GTP + H+ => Pyrophosphate + 3',5'-Cyclic GMP  (cytosol)
   Genes: PP5222

712. GTP cyclohydrolase II (25drapp) (IR04295)
   3 H2O + GTP => Pyrophosphate + Formate + 2 H+ + 2,5-Diamino-6-hydroxy-4-(5'-phosphoribosylamino)-pyrimidine  (cytosol)
   Genes: PP3813 or PP0522 or PP0516

713. DHPPDA2 (IR04297)
   H2O + H+ + 2,5-Diamino-6-hydroxy-4-(5'-phosphoribosylamino)-pyrimidine => 5-Amino-6-(5'-phosphoribosylamino)uracil + NH4+  (cytosol)
   Genes: PP0514

714. 5-Amino-6-(5-phosphoribitylamino)uracil:NADP+ 1'-oxidoreductase (R) (IR06374)
   NADPH + H+ + 5-Amino-6-(5'-phosphoribosylamino)uracil => NADP+ + 5-Amino-6-(5'-phosphoribitylamino)uracil  (cytosol)
   Genes: PP0514

715. PMDPHT (IR08944)
   H2O + 5-Amino-6-(5'-phosphoribitylamino)uracil => Orthophosphate + 4-(1-D-Ribitylamino)-5-amino-2,6-dihydroxypyrimidine  (cytosol)
   Genes: PP4565

716. 1-Hydroxy-2-naphthoate + NADH + H+ + Oxygen >=<Naphthalene-1,2-diol + CO2 + NAD+ + H2O (IR03020)
   NADH + Oxygen + H+ + 1-Hydroxy-2-naphthoate => H2O + NAD+ + CO2 + Naphthalene-1,2-diol  (cytosol)
   Genes: PP3944

717. L-O-Phosphoserine phosphohydrolase (IR00322)
   H2O + O-Phospho-L-serine => Orthophosphate + L-Serine  (cytosol)
   Genes: PP4909

718. Choline:(acceptor) 1-oxidoreductase (IR01485)
   H2O + FAD + Betaine aldehyde => H+ + Betaine + FADH2  (cytosol)
   Genes: PP5064

719. Cytidine-5'-monophosphate phosphohydrolase (IR00267)
   H2O + CMP => Orthophosphate + Cytidine  (cytosol)
   Genes: PP1414 or PP1620 or PP2531

720. 3alpha,7alpha,12alpha-Trihydroxy-5beta-cholestanoyl-CoA + FAD >=<3alpha,7alpha,12alpha-Trihydroxy-5beta-cholest-24-enoyl-CoA + FADH2 (IR02511)
   FAD + 3alpha,7alpha,12alpha-Trihydroxy-5beta-cholestanoyl-CoA => FADH2 + 3alpha,7alpha,12alpha-Trihydroxy-5beta-cholest-24-enoyl-CoA  (cytosol)
   Genes: PP3492 or PP2216 or PP0370 or PP0368 or PP3725

721. Hydroxybenzoate octaprenyltransferase (IR08915)
   4-Hydroxybenzoate + all-trans-Octaprenyl diphosphate => Pyrophosphate + 3-Octaprenyl-4-hydroxybenzoate  (cytosol)
   Genes: PP5318

722. 3-Octaprenyl-4-hydroxybenzoate >=< 2-Octaprenylphenol + CO2 (IR04164)
   H+ + 3-Octaprenyl-4-hydroxybenzoate => CO2 + 2-Octaprenylphenol  (cytosol)
   Genes: PP5213 or PP0548

723. Benzoate + NADH + H+ + Oxygen >=<1,6-Dihydroxy-cis-2,4-cyclohexadiene-1-carboxylic acid + NAD+ (IR03012)
   NADH + Oxygen + 2 H+ + Benzoate => NAD+ + 1,6-Dihydroxy-cis-2,4-cyclohexadiene-1-carboxylic acid  (cytosol)
   Genes: PP3161 and PP3162

724. cis-1,2-Dihydroxycyclohexa-3,5-diene-1-carboxylate:NAD+oxidoreductase (IR00491)
   NAD+ + 1,6-Dihydroxy-cis-2,4-cyclohexadiene-1-carboxylic acid => NADH + CO2 + H+ + Catechol  (cytosol)
   Genes: PP3164

725. beta-D-Glucosyl-2-coumarinate glucohydrolase (IR04165)
   H2O + cis-beta-D-Glucosyl-2-hydroxycinnamate => D-Glucose + cis-2-Hydroxy cinnamate  (cytosol)
   Genes: PP1403

726. ATP:D-glucose 6-phosphotransferase (IR00149)
   ATP + D-Glucose => ADP + H+ + D-Glucose 6-phosphate  (cytosol)
   Genes: PP1011

727. D-Glucose-6-phosphate:NADP+ 1-oxoreductase (RR00511)
   NADP+ + D-Glucose 6-phosphate <=> NADPH + H+ + D-Glucono-1,5-lactone 6-phosphate  (cytosol)
   Genes: PP4042 or PP1022 or PP5351

728. 6-Phospho-D-glucono-1,5-lactone lactonohydrolase (IR01114)
   H2O + D-Glucono-1,5-lactone 6-phosphate => H+ + 6-Phospho-D-gluconate  (cytosol)
   Genes: PP1023

729. phosphoglucomutase (RR08939)
   D-Glucose 1-phosphate <=> D-Glucose 6-phosphate  (cytosol)
   Genes: PP1777 or PP3578 or PP5288

730. P1,P4-Bis(5'-nucleosyl)-tetraphosphate nucleotidebisphosphohydrolase (IR00090)
   H2O + P1,P4-Bis(5'-adenosyl) tetraphosphate => 2 ADP + 2 H+  (cytosol)
   Genes: PP0399

731. Indole-3-acetaldehyde:NAD+ oxidoreductase (IR01547)
   H2O + NAD+ + Indole-3-acetaldehyde => NADH + H+ + Indole-3-acetate  (cytosol)
   Genes: PP5278 or PP2589 or PP2680 or PP5258 or PP3463 or PP0545 or PP2694

732. fructose-1-phosphate kinase (IR08910)
   ATP + D-Fructose 1-phosphate => ADP + H+ + D-Fructose 1,6-bisphosphate  (cytosol)
   Genes: PP0794

733. Octanoyl-CoA:oxygen 2-oxidoreductase (IR02156)
   FAD + Octanoyl-CoA => FADH2 + trans-Oct-2-enoyl-CoA  (cytosol)
   Genes: PP2437 or PP2793 or PP1893

734. Precorrin 8X 11,12-methylmutase (IR02665)
   Precorrin 8X => 6 H+ + Hydrogenobyrinate  (cytosol)
   Genes: PP4828

735. Uroporphyrinogen I carboxy-lyase (IR02596)
   Uroporphyrinogen I => 4 CO2 + Coproporphyrinogen I  (cytosol)
   Genes: PP5074

736. ATP:D-glucose 6-phosphotransferase (IR00819)
   ATP + D-Mannose => ADP + H+ + D-Mannose 6-phosphate  (cytosol)

737. D-Mannose 6-phosphate 1,6-phosphomutase (RR01014)
   D-Mannose 6-phosphate <=> D-Mannose 1-phosphate  (cytosol)
   Genes: PP1777 or PP5288

738. GDP:D-mannose-1-phosphate guanylyltransferase (RR00546)
   GDP + H+ + D-Mannose 1-phosphate <=> Orthophosphate + GDPmannose  (cytosol)
   Genes: PP1776 or PP1277

739. GDPmannose 4,6-hydro-lyase (IR00548)
   GDPmannose => H2O + GDP-4-dehydro-6-deoxy-D-mannose  (cytosol)
   Genes: PP1799

740. GDP-D-mannose:NAD+ 6-oxidoreductase (IR00544)
   H2O + 2 NAD+ + GDPmannose => 2 NADH + 3 H+ + GDP-D-mannuronate  (cytosol)
   Genes: PP1288

741. GTP:alpha-D-mannose-1-phosphate guanylyltransferase (IR00547)
   GTP + H+ + D-Mannose 1-phosphate => Pyrophosphate + GDPmannose  (cytosol)
   Genes: PP1277

742. Lauroyl-CoA:(acceptor) 2,3-oxidoreductase (IR03952)
   FAD + Lauroyl-CoA => FADH2 + 2-trans-Dodecenoyl-CoA  (cytosol)
   Genes: PP2437 or PP2793 or PP1893

743. sn-Glycero-3-phosphoethanolamine glycerophosphohydrolase (IR00894)
   H2O + sn-Glycero-3-phosphoethanolamine => H+ + sn-Glycerol 3-phosphate + Ethanolamine  (cytosol)
   Genes: PP2152

744. Ethanolamine ammonia-lyase (IR00444)
   Ethanolamine => Acetaldehyde + NH4+  (cytosol)
   Genes: PP0542 and PP0543

745. 5-Hydroxy-L-tryptophan decarboxy-lyase (IR01558)
   5-Hydroxy-L-tryptophan => CO2 + 3-(2-Aminoethyl)-1H-indol-5-ol  (cytosol)
   Genes: PP2552

746. myo-Inositol 4-phosphate phosphahydrolase (IR00747)
   H2O + myo-Inositol 4-phosphate => Orthophosphate + 2 H+ + myo-Inositol  (cytosol)
   Genes: PP0838

747. Hydrogen selenide:NADP+ oxidoreductase (R) (IR06463)
   3 NADP+ + 10 H+ + Selenite => 3 H2O + 3 NADPH + Selenide  (cytosol)
   Genes: PP0860 and PP2371

748. ATP:selenide, water phosphotransferase (RR02085)
   H2O + ATP + Selenide <=> Orthophosphate + AMP + Selenophosphate  (cytosol)
   Genes: PP0823

749. Sarcosine:oxygen oxidoreductase (demethylating) (IR00335)
   H2O + Oxygen + Sarcosine => H2O2 + Glycine + Formaldehyde  (cytosol)
   Genes: PP3775 or (PP0326 and PP0325 and PP0324 and PP0323)

750. ADPribose ribophosphohydrolase (IR00679)
   H2O + ADPribose => AMP + 2 H+ + D-Ribose 5-phosphate  (cytosol)
   Genes: PP4919

751. ATP:NAD+ 2'-phosphotransferase (IR00074)
   ATP + NAD+ => NADP+ + ADP + H+  (cytosol)
   Genes: PP2012

752. ATP:L-homoserine O-phosphotransferase (IR00986)
   ATP + L-Homoserine => ADP + H+ + O-Phospho-L-homoserine  (cytosol)
   Genes: PP0121

753. O-Phospho-L-homoserine phospho-lyase (adding water) (IR00890)
   H2O + O-Phospho-L-homoserine => Orthophosphate + L-Threonine  (cytosol)
   Genes: PP0662 or PP1471

754. L-threonine ammonia-lyase (IR00642)
   L-Threonine => 2-Oxobutanoate + NH4+  (cytosol)
   Genes: PP3191 or PP4430 or PP5149 or PP3446

755. N-(5-Phospho-beta-D-ribosyl)anthranilate ketol-isomerase (IR02024)
   N-(5-Phospho-D-ribosyl)anthranilate => 1-(2-Carboxyphenylamino)-1'-deoxy-D-ribulose 5'-phosphate  (cytosol)
   Genes: PP1995

756. 1-(2-Carboxyphenylamino)-1-deoxy-D-ribulose-5-phosphatecarboxy-lyase(cyclizing) (IR02023)
   H+ + 1-(2-Carboxyphenylamino)-1'-deoxy-D-ribulose 5'-phosphate => H2O + CO2 + Indoleglycerol phosphate  (cytosol)
   Genes: PP0422

757. 2-Propyn-1-al + PQQH2 >=< 2-Propyn-1-ol + PQQ (R) (IR08557)
   PQQ + 2-Propyn-1-ol => PQQH2 + 2-Propyn-1-al  (cytosol)
   Genes: PP2674

758. 2-Propyn-1-al:NAD+ oxidoreductase (IR01689)
   H2O + NAD+ + 2-Propyn-1-al => NADH + H+ + Propynoate  (cytosol)
   Genes: PP5278 or PP2589 or PP2680 or PP5258 or PP3463 or PP0545 or PP2694

759. L-Cystine Lysteine-lyase (deaminating) (IR01353)
   H2O + L-Cystine => Pyruvate + NH4+ + Thiocysteine  (cytosol)
   Genes: PP4594

760. Cob(I)yrinate a,c diamide + ATP >=<Adenosyl cobyrinate a,c diamide + Pyrophosphate + Orthophosphate (IR02684)
   H2O + ATP + Cob(I)yrinate a,c diamide => Orthophosphate + Pyrophosphate + Adenosyl cobyrinate a,c diamide  (cytosol)
   Genes: PP1672

761. Selenomethionine methanethiol-lyase (deaminating) (IR04106)
   H2O + Selenomethionine => 2-Oxobutanoate + NH4+ + Methaneselenol  (cytosol)
   Genes: PP1308

762. (5-Glutamyl)-peptide:amino-acid 5-glutamyltransferase (IR03959)
   H2O + Leukotriene C4 => Glutamate + Leukotriene D4  (cytosol)
   Genes: PP4659 or PP3535

763. Orotidine-5'-phosphate carboxy-lyase (IR00616)
   H+ + Orotidine 5'-phosphate => CO2 + UMP  (cytosol)
   Genes: PP1815

764. Cytosine aminohydrolase (IR00623)
   H2O + H+ + Cytosine => Uracil + NH4+  (cytosol)
   Genes: PP1100 or PP3189

765. ATP:D-Gluconate 6-phosphotransferase (IR00962)
   ATP + D-Gluconic acid => ADP + H+ + 6-Phospho-D-gluconate  (cytosol)
   Genes: PP3416

766. Hydorogen-peroxide:hydrogen-peroxide oxidoreductase (IR00006)
   2 H2O2 => 2 H2O + Oxygen  (cytosol)
   Genes: PP2887 or PP0115 or PP0481 or PP3668

767. O-Phospho-4-hydroxy-L-threonine phospho-lyase (adding water) (IR02630)
   H2O + O-Phospho-4-hydroxy-L-threonine => Orthophosphate + 4-Hydroxy-L-threonine  (cytosol)
   Genes: PP0662 or PP1471

768. cis-2-Methyl-5-isopropylhexa-2,5-dienoyl-CoA hydro-lyase (IR03386)
   H2O + cis-2-Methyl-5-isopropylhexa-2,5-dienoyl-CoA => 3-Hydroxy-2,6-dimethyl-5-methylene-heptanoyl-CoA  (cytosol)
   Genes: PP2136 or PP3283 or PP3491 or PP2217 or PP4066 or PP1412 or PP1845 or PP4030

769. 1D-myo-Inositol 3-phosphate phosphahydrolase (IR00748)
   H2O + 1D-myo-Inositol 3-phosphate => Orthophosphate + 2 H+ + myo-Inositol  (cytosol)
   Genes: PP0838

770. Adenosine 5'-monophosphate phosphohydrolase (IR03505)
   H2O + AMP => Orthophosphate + Adenosine  (cytosol)
   Genes: PP1414 or PP1620 or PP2531

771. Hydorogen-peroxide:hydrogen-peroxide oxidoreductase (IR01542)
   2 Oxygen + 2 3-Hydroxyanthranilate => 2 H2O2 + 2 H+ + Cinnavalininate  (cytosol)
   Genes: PP2887 or PP0115 or PP0481 or PP3668

772. Aldehyde:NAD+ oxidoreductase (IR03345)
   H2O + NAD+ + Perillyl aldehyde => NADH + H+ + Perillic acid  (cytosol)
   Genes: PP5278 or PP2589 or PP2680 or PP5258 or PP3463 or PP0545 or PP2694

773. N-Acetylmuramoyl-Ala amidohydrolase (IR02286)
   H2O + N-Acetylmuramoyl-Ala => L-Alanine + N-Acetyl-D-muramoate  (cytosol)
   Genes: PP4897 or PP0130

774. trans-2-Methyl-5-isopropylhexa-2,5-dienoyl-CoA hydro-lyase (IR03387)
   H2O + trans-2-Methyl-5-isopropylhexa-2,5-dienoyl-CoA => 3-Hydroxy-2,6-dimethyl-5-methylene-heptanoyl-CoA  (cytosol)
   Genes: PP2136 or PP3283 or PP3491 or PP2217 or PP4066 or PP1412 or PP1845 or PP4030

775. ATP:pyridoxal 5'-phosphotransferase (IR01079)
   ATP + Pyridoxine => ADP + H+ + Pyridoxine phosphate  (cytosol)
   Genes: PP5357

776. Imidazole acetaldehyde:NAD+ oxidoreductase (IR03994)
   H2O + NAD+ + Imidazole-4-acetaldehyde => NADH + H+ + Imidazole-4-acetate  (cytosol)
   Genes: PP5278 or PP2589 or PP2680 or PP5258 or PP3463 or PP0545 or PP2694

777. (3S)-3-Hydroxyacyl-CoA:NAD+ oxidoreductase (IR02979)
   NAD+ + (Hydroxymethylphenyl)succinyl-CoA => NADH + H+ + Benzoylsuccinyl-CoA  (cytosol)
   Genes: PP2136 or PP2047 or PP0302 or PP2214

778. Selenocystathionine Lysteine-lyase (deaminating) (IR04162)
   H2O + Selenocystathionine => 2-Oxobutanoate + NH4+ + Selenocysteine  (cytosol)
   Genes: PP4594

779. (S)-Dihydroorotate:oxygen oxidoreductase (IR01046)
   Oxygen + (S)-Dihydroorotate => H2O2 + Orotate  (cytosol)
   Genes: PP2095

780. D-Glucuronolactone:NAD+ oxidoreductase (IR01705)
   2 H2O + NAD+ + D-Glucuronolactone => NADH + 3 H+ + D-Glucarate  (cytosol)
   Genes: PP5278 or PP2589 or PP2680 or PP5258 or PP3463 or PP0545 or PP2694

781. 2-Hexaprenyl-6-methoxyphenol + Oxygen >=<2-Hexaprenyl-6-methoxy-1,4-benzoquinone + H2O (IR02601)
   Oxygen + 2-Hexaprenyl-6-methoxyphenol => H2O + 2-Hexaprenyl-6-methoxy-1,4-benzoquinone  (cytosol)
   Genes: PP5199

782. acetylornithine deacetylation (IR08876)
   H2O + N2-Acetyl-L-ornithine => Acetate + L-Ornithine  (cytosol)
   Genes: PP5186 or PP3571

783. 3-Hydroxy-L-tyrosine carboxy-lyase (IR01137)
   3,4-Dihydroxy-L-phenylalanine => CO2 + 4-(2-Aminoethyl)-1,2-benzenediol  (cytosol)
   Genes: PP2552

784. AMP phosphoribohydrolase (IR03504)
   H2O + AMP => D-Ribose 5-phosphate + Adenine  (cytosol)
   Genes: PP4779

785. (R)-2,3-Dihydroxy-3-methylbutanoate hydro-lyase (IR02475)
   (R)-2,3-Dihydroxy-3-methylbutanoate => H2O + 3-Methyl-2-oxobutanoate  (cytosol)
   Genes: PP5128

786. Gluconolactonase (IR09305)
   H2O + 1,5-Gluconolactone => H+ + D-Gluconic acid  (extra_organism)

787. 5-Hydroxyindoleacetaldehyde:NAD+ oxidoreductase (IR04157)
   H2O + NAD+ + 5-Hydroxyindoleacetaldehyde => NADH + H+ + 5-Hydroxyindoleacetate  (cytosol)
   Genes: PP5278 or PP2589 or PP2680 or PP5258 or PP3463 or PP0545 or PP2694

788. trans-4-Hydroxy-L-proline:NAD+ oxidoreductase (IR01889)
   FAD + trans-4-Hydroxy-L-proline => FADH2 + L-1-Pyrroline-3-hydroxy-5-carboxylate  (cytosol)
   Genes: PP4947

789. L-1-Pyrroline-3-hydroxy-5-carboxylate:NAD+ oxidoreductase (IR02477)
   2 H2O + NAD+ + L-1-Pyrroline-3-hydroxy-5-carboxylate => NADH + H+ + L-erythro-4-Hydroxyglutamate  (cytosol)
   Genes: PP4947

790. L-erythro-4-Hydroxyglutamate:NAD+ oxidoreductase (IR04172)
   NADH + H+ + L-erythro-4-Hydroxyglutamate => H2O + NAD+ + L-4-Hydroxyglutamate semialdehyde  (cytosol)
   Genes: PP4947

791. beta-D-Glucoside glucohydrolase (IR00019)
   H2O + Cellobiose => 2 beta-D-Glucose  (cytosol)
   Genes: PP1403

792. Nicotinamide ribonucleotide phosphohydrolase (IR01287)
   H2O + Nicotinamide D-ribonucleotide => Orthophosphate + N-Ribosylnicotinamide  (cytosol)
   Genes: PP1414 or PP1620 or PP2531

793. N-Ribosylnicotinamide ribohydrolase (IR00806)
   H2O + N-Ribosylnicotinamide => H+ + D-Ribose + Nicotinamide  (cytosol)
   Genes: PP2460

794. 2'-Deoxycytidine 5'-monophosphate phosphohydrolase (IR00909)
   H2O + dCMP => Orthophosphate + Deoxycytidine  (cytosol)
   Genes: PP1414 or PP1620 or PP2531

795. Protoporphyrin ferro-lyase (IR00156)
   Iron + Protoporphyrin => Heme + 2 H+  (cytosol)
   Genes: PP0744

796. Gallate:oxygen 4,5-oxidoreductase (decyclizing) (IR02048)
   Oxygen + Gallate => 4-Carboxy-2-hydroxyhexa-2,4-dienedioate  (cytosol)
   Genes: PP2518

797. ATP:GTP 3'-pyrophosphotransferase (IR03560)
   ATP + GTP => AMP + H+ + Guanosine 3'-diphosphate 5'-triphosphate  (cytosol)
   Genes: PP1656

798. Guanosine 3'-diphosphate 5'-triphosphate 5'-phosphohydrolase (RR01974)
   H2O + Guanosine 3'-diphosphate 5'-triphosphate <=> Orthophosphate + H+ + Guanosine 3',5'-bis(diphosphate)  (cytosol)
   Genes: PP5216

799. Guanosine-3',5'-bis(diphosphate) 3'-pyrophosphohydrolase (RR00173)
   H2O + Guanosine 3',5'-bis(diphosphate) <=> Pyrophosphate + GDP  (cytosol)
   Genes: PP5302

800. 3-Ureidoisobutyrate amidohydrolase (IR02526)
   H2O + H+ + 3-Ureidoisobutyrate => CO2 + NH4+ + 3-Aminoisobutanoate  (cytosol)
   Genes: PP0614 or PP4034

801. glycogen phosphorylase (IR04311)
   Orthophosphate + Glycogen => D-Glucose 1-phosphate  (cytosol)
   Genes: PP5041

802. ATP:alpha-D-glucose-1-phosphate adenyltransferase (IR00601)
   ATP + H+ + D-Glucose 1-phosphate => Pyrophosphate + ADPglucose  (cytosol)

803. glycogen synthase (ADPGlc) (IR04310)
   ADPglucose => ADP + H+ + Glycogen  (cytosol)
   Genes: PP4050